Organism: Homo sapiens
Location: Cell membrane; Endosome membrane; Single-pass type I membrane protein; Lysosome membrane
General function: Involved in immune response
Specific function: Antigen-presenting protein that binds self and non-self lipid and glycolipid antigens and presents them to T-cell receptors on natural killer T-cells
Domains: C1-set (PF07654)

Associated metabolites:
Cer(d18:1/12:0); Cer(d18:1/18:1(9Z)); Cer(d18:1/16:0); Cer(d18:1/18:0); Cer(d18:1/20:0); Cer(d18:1/22:0); Cer(d18:1/24:1(15Z)); Cer(d18:1/26:0); Cer(d18:1/24:0); Cer(d18:1/25:0); Cer(t18:0/16:0); Cer(d18:1/23:0); Cer(d18:0/12:0); Cer(d18:0/14:0); Cer(d18:0/16:0); Cer(d18:0/18:0); Cer(d18:0/18:1(11Z)); Cer(d18:0/18:1(9Z)); Cer(d18:0/20:0); Cer(d18:0/22:0); Cer(d18:0/22:1(13Z)); Cer(d18:0/23:0); Cer(d18:0/24:0); Cer(d18:0/24:1(15Z)); Cer(d18:0/25:0); Cer(d18:0/26:0); Cer(d18:0/26:1(17Z)); Cer(d18:1/14:0); Cer(d18:1/18:1(11Z)); Cer(d18:1/22:1(13Z)); Sphingosine; Sphingosine 1-phosphate; Glucosylsphingosine; Galactosylsphingosine; Phytosphingosine; Phytosphingosine-1-P; Sphinganine; Sphinganine 1-phosphate; 3-Dehydrosphinganine; 3-O-Sulfogalactosylceramide (d18:1/24:0); Galabiosylceramide (d18:1/9Z-18:1); Galabiosylceramide (d18:1/16:0); Galabiosylceramide (d18:1/18:0); Galabiosylceramide (d18:1/20:0); Galabiosylceramide (d18:1/22:0); Galabiosylceramide (d18:1/24:1(15Z)); Galabiosylceramide (d18:1/26:1(17Z)); Galabiosylceramide (d18:1/26:0); Galabiosylceramide (d18:1/24:0); Galabiosylceramide (d18:1/25:0); LacCer(d18:1/12:0); LacCer(d18:1/24:1(15Z)); LacCer(d18:1/26:1(17Z)); LacCer(d18:1/26:0); LacCer(d18:1/25:0); Trihexosylceramide (d18:1/12:0); Trihexosylceramide (d18:1/9Z-18:1); Trihexosylceramide (d18:1/16:0); Trihexosylceramide (d18:1/18:0); Trihexosylceramide (d18:1/20:0); Trihexosylceramide (d18:1/22:0); Trihexosylceramide (d18:1/24:1(15Z)); Trihexosylceramide (d18:1/26:1(17Z)); Trihexosylceramide (d18:1/24:0); Trihexosylceramide (d18:1/25:0); Tetrahexosylceramide (d18:1/12:0); Tetrahexosylceramide (d18:1/9Z-18:1); Tetrahexosylceramide (d18:1/16:0); Tetrahexosylceramide (d18:1/18:0); Tetrahexosylceramide (d18:1/20:0); Tetrahexosylceramide (d18:1/22:0); Tetrahexosylceramide (d18:1/24:1(15Z)); Tetrahexosylceramide (d18:1/26:1(17Z)); Tetrahexosylceramide (d18:1/26:0); Tetrahexosylceramide (d18:1/24:0); Tetrahexosylceramide (d18:1/25:0); GlcCer(d18:1/12:0); GlcCer(d18:1/9Z-18:1); GlcCer(d18:1/16:0); GlcCer(d18:1/18:0); GlcCer(d18:1/20:0); GlcCer(d18:1/22:0); GlcCer(d18:1/24:1(15Z)); GlcCer(d18:1/26:1(17Z)); GlcCer(d18:1/26:0); GlcCer(d18:1/24:0); GlcCer(d18:1/25:0); LacCer(d18:1/16:0); Dihydroceramide; Galactosylceramide (d18:1/16:0); Galactosylceramide (d18:1/18:0); Galactosylceramide (d18:1/20:0); Galactosylceramide (d18:1/22:0); Galactosylceramide (d18:1/24:1(15Z)); Galactosylceramide (d18:1/26:1(17Z)); Galactosylceramide (d18:1/18:1(9Z)); LacCer(d18:1/18:0); Lactosyceramide (d18:1/18:1(9Z)); LacCer(d18:1/22:0); LacCer(d18:1/24:0); Inositol-P-ceramide; Mannosyl-diinositol-phosphorylceramide; Mannosyl-inositol-phosphorylceramide; 3-O-Sulfogalactosylceramide (d18:1/12:0); 3-O-Sulfogalactosylceramide (d18:1/14:0); 3-O-Sulfogalactosylceramide (d18:1/16:0); 3-O-Sulfogalactosylceramide (d18:1/18:0); 3-O-Sulfogalactosylceramide (d18:1/20:0); 3-O-Sulfogalactosylceramide (d18:1/22:0); 3-O-Sulfogalactosylceramide (d18:1/18:1(9Z)); 3-O-Sulfogalactosylceramide (d18:1/24:1(15Z)); 3-O-Sulfogalactosylceramide (d18:1/26:1(17Z)); Galactosylceramide (d18:1/12:0); Galactosylceramide (d18:1/14:0); SM(d18:1/18:0); SM(d18:0/16:0); SM(d18:1/16:0); SM(d16:1/24:1(15Z)); SM(d17:1/24:0); SM(d17:1/24:1(15Z)); SM(d18:1/24:0); SM(d18:1/26:0); SM(d19:1/24:1(15Z)); SM(d18:0/12:0); SM(d18:0/14:0); SM(d18:0/18:0); SM(d18:0/18:1(11Z)); SM(d18:0/18:1(9Z)); SM(d18:0/20:0); SM(d18:0/22:0); SM(d18:0/22:1(13Z)); SM(d18:0/23:0); SM(d18:0/24:0); SM(d18:0/24:1(15Z)); SM(d18:1/12:0); SM(d18:1/14:0); SM(d18:1/18:1(11Z)); SM(d18:1/18:1(9Z)); SM(d18:1/20:0); SM(d18:1/22:0); SM(d18:1/22:1(13Z)); SM(d18:1/23:0); SM(d18:1/24:1(15Z)); N-Glycoloylganglioside GM2; N-Glycoloylganglioside GM1; Ganglioside GM3 (d18:1/12:0); Ganglioside GM3 (d18:1/9Z-18:1); Ganglioside GM3 (d18:1/16:0); Ganglioside GM3 (d18:1/18:0); Ganglioside GM3 (d18:1/20:0); Ganglioside GM3 (d18:1/22:0); Ganglioside GM3 (d18:1/24:1(15Z)); Ganglioside GM3 (d18:1/26:1(17Z))); Ganglioside GM3 (d18:1/26:0); Ganglioside GM3 (d18:1/24:0); Ganglioside GM3 (d18:1/25:0); Ganglioside GM1 (18:1/12:0); Ganglioside GM1 (18:1/9Z-18:1); Ganglioside GM1 (18:1/16:0); Ganglioside GM1 (18:1/18:0); Ganglioside GM1 (18:1/20:0); Ganglioside GM1 (18:1/22:0); Ganglioside GM1 (d18:1/24:1(15Z)); Ganglioside GM1 (d18:1/26:1(17Z))); Ganglioside GM1 (d18:1/26:0); Ganglioside GM1 (d18:1/24:0); Ganglioside GM1 (d18:1/25:0); Ganglioside GM2 (d18:1/12:0); Ganglioside GM2 (d18:1/9Z-18:1); Ganglioside GM2 (d18:1/16:0); Ganglioside GM2 (d18:1/18:0); Ganglioside GM2 (d18:1/20:0); Ganglioside GM2 (d18:1/22:0); Ganglioside GM2 (d18:1/24:1(15Z)); Ganglioside GM2 (d18:1/26:1(17Z)); Ganglioside GM2 (d18:1/26:0); Ganglioside GM2 (d18:1/24:0); Ganglioside GM2 (d18:1/25:0); Ganglioside GM1 (d18:0/12:0); Ganglioside GM1 (d18:0/14:0); Ganglioside GM1 (d18:0/16:0); Ganglioside GM1 (d18:0/18:0); Ganglioside GM1 (d18:0/18:1(11Z)); Ganglioside GM1 (d18:0/18:1(9Z)); Ganglioside GM1 (d18:0/20:0); Ganglioside GM1 (d18:0/22:0); Ganglioside GM1 (d18:0/22:1(13Z)); Ganglioside GM1 (d18:0/23:0); Ganglioside GM1 (d18:0/24:0); Ganglioside GM1 (d18:0/24:1(15Z)); Ganglioside GM1 (d18:0/25:0); Ganglioside GM1 (d18:0/26:0); Ganglioside GM1 (d18:0/26:1(17Z)); Ganglioside GM1 (d18:1/14:0); Ganglioside GM1 (d18:1/18:1(11Z)); Ganglioside GM1 (d18:1/22:1(13Z)); Ganglioside GM1 (d18:1/23:0); Ganglioside GM2 (d18:0/12:0); Ganglioside GM2 (d18:0/14:0); Ganglioside GM2 (d18:0/16:0); Ganglioside GM2 (d18:0/18:0); Ganglioside GM2 (d18:0/18:1(11Z)); Ganglioside GM2 (d18:0/18:1(9Z)); Ganglioside GM2 (d18:0/20:0); Ganglioside GM2 (d18:0/22:0); Ganglioside GM2 (d18:0/22:1(13Z)); Ganglioside GM2 (d18:0/23:0); Ganglioside GM2 (d18:0/24:0); Ganglioside GM2 (d18:0/24:1(15Z)); Ganglioside GM2 (d18:0/25:0); Ganglioside GM2 (d18:0/26:0); Ganglioside GM2 (d18:0/26:1(17Z)); Ganglioside GM2 (d18:1/14:0); Ganglioside GM2 (d18:1/18:1(11Z)); Ganglioside GM2 (d18:1/22:1(13Z)); Ganglioside GM2 (d18:1/23:0); Ganglioside GM3 (d18:0/12:0); Ganglioside GM3 (d18:0/14:0); Ganglioside GM3 (d18:0/16:0); Ganglioside GM3 (d18:0/18:0); Ganglioside GM3 (d18:0/18:1(11Z)); Ganglioside GM3 (d18:0/18:1(9Z)); Ganglioside GM3 (d18:0/20:0); Ganglioside GM3 (d18:0/22:0); Ganglioside GM3 (d18:0/22:1(13Z)); Ganglioside GM3 (d18:0/23:0); Ganglioside GM3 (d18:0/24:0); Ganglioside GM3 (d18:0/24:1(15Z)); Ganglioside GM3 (d18:0/25:0); Ganglioside GM3 (d18:0/26:0); Ganglioside GM3 (d18:0/26:1(17Z)); Ganglioside GM3 (d18:1/14:0); Ganglioside GM3 (d18:1/18:1(11Z)); Ganglioside GM3 (d18:1/22:1(13Z)); Ganglioside GM3 (d18:1/23:0); Ganglioside GT1b (d18:0/12:0); Ganglioside GT1b (d18:0/14:0); Ganglioside GT1b (d18:0/16:0); Ganglioside GT1b (d18:0/18:0); Ganglioside GT1b (d18:0/18:1(11Z)); Ganglioside GT1b (d18:0/18:1(9Z)); Ganglioside GT1b (d18:0/20:0); Ganglioside GT1b (d18:0/22:0); Ganglioside GT1b (d18:0/22:1(13Z)); Ganglioside GT1b (d18:0/23:0); Ganglioside GT1b (d18:0/24:0); Ganglioside GT1b (d18:0/24:1(15Z)); Ganglioside GT1b (d18:0/25:0); Ganglioside GT1b (d18:0/26:0); Ganglioside GT1b (d18:0/26:1(17Z)); Ganglioside GT1b (d18:1/12:0); Ganglioside GT1b (d18:1/14:0); Ganglioside GT1b (d18:1/16:0); Ganglioside GT1b (d18:1/18:0); Ganglioside GT1b (d18:1/18:1(11Z)); Ganglioside GT1b (d18:1/18:1(9Z)); Ganglioside GT1b (d18:1/20:0); Ganglioside GT1b (d18:1/22:0); Ganglioside GT1b (d18:1/22:1(13Z)); Ganglioside GT1b (d18:1/23:0); Ganglioside GT1b (d18:1/24:0); Ganglioside GT1b (d18:1/24:1(15Z)); Ganglioside GT1b (d18:1/25:0); Ganglioside GT1b (d18:1/26:0); Ganglioside GT1b (d18:1/26:1(17Z)); Ganglioside GT1c (d18:0/12:0); Ganglioside GT1c (d18:0/14:0); Ganglioside GT1c (d18:0/16:0); Ganglioside GT1c (d18:0/18:0); Ganglioside GT1c (d18:0/18:1(11Z)); Ganglioside GT1c (d18:0/18:1(9Z)); Ganglioside GT1c (d18:0/20:0); Ganglioside GT1c (d18:0/22:0); Ganglioside GT1c (d18:0/22:1(13Z)); Ganglioside GT1c (d18:0/23:0); Ganglioside GT1c (d18:0/24:0); Ganglioside GT1c (d18:0/24:1(15Z)); Ganglioside GT1c (d18:0/25:0); Ganglioside GT1c (d18:0/26:0); Ganglioside GT1c (d18:0/26:1(17Z)); Ganglioside GT1c (d18:1/12:0); Ganglioside GT1c (d18:1/14:0); Ganglioside GT1c (d18:1/16:0); Ganglioside GT1c (d18:1/18:0); Ganglioside GT1c (d18:1/18:1(11Z)); Ganglioside GT1c (d18:1/18:1(9Z)); Ganglioside GT1c (d18:1/20:0); Ganglioside GT1c (d18:1/22:0); Ganglioside GT1c (d18:1/22:1(13Z)); Ganglioside GT1c (d18:1/23:0); Ganglioside GT1c (d18:1/24:0); Ganglioside GT1c (d18:1/24:1(15Z)); Ganglioside GT1c (d18:1/25:0); Ganglioside GT1c (d18:1/26:0); Ganglioside GT1c (d18:1/26:1(17Z)); Ganglioside GT2 (d18:0/12:0); Ganglioside GT2 (d18:0/14:0); Ganglioside GT2 (d18:0/16:0); Ganglioside GT2 (d18:0/18:0); Ganglioside GT2 (d18:0/18:1(11Z)); Ganglioside GT2 (d18:0/18:1(9Z)); Ganglioside GT2 (d18:0/20:0); Ganglioside GT2 (d18:0/22:0); Ganglioside GT2 (d18:0/22:1(13Z)); Ganglioside GT2 (d18:0/23:0); Ganglioside GT2 (d18:0/24:0); Ganglioside GT2 (d18:0/24:1(15Z)); Ganglioside GT2 (d18:0/25:0); Ganglioside GT2 (d18:0/26:0); Ganglioside GT2 (d18:0/26:1(17Z)); Ganglioside GT2 (d18:1/12:0); Ganglioside GT2 (d18:1/14:0); Ganglioside GT2 (d18:1/16:0); Ganglioside GT2 (d18:1/18:0); Ganglioside GT2 (d18:1/18:1(11Z)); Ganglioside GT2 (d18:1/18:1(9Z)); Ganglioside GT2 (d18:1/20:0); Ganglioside GT2 (d18:1/22:0); Ganglioside GT2 (d18:1/22:1(13Z)); Ganglioside GT2 (d18:1/23:0); Ganglioside GT2 (d18:1/24:0); Ganglioside GT2 (d18:1/24:1(15Z)); Ganglioside GT2 (d18:1/25:0); Ganglioside GT2 (d18:1/26:0); Ganglioside GT2 (d18:1/26:1(17Z)); Ganglioside GT3 (d18:0/12:0); Ganglioside GT3 (d18:0/14:0); Ganglioside GT3 (d18:0/16:0); Ganglioside GT3 (d18:0/18:0); Ganglioside GT3 (d18:0/18:1(11Z)); Ganglioside GT3 (d18:0/18:1(9Z)); Ganglioside GT3 (d18:0/20:0); Ganglioside GT3 (d18:0/22:0); Ganglioside GT3 (d18:0/22:1(13Z)); Ganglioside GT3 (d18:0/23:0); Ganglioside GT3 (d18:0/24:0); Ganglioside GT3 (d18:0/24:1(15Z)); Ganglioside GT3 (d18:0/25:0); Ganglioside GT3 (d18:0/26:0); Ganglioside GT3 (d18:0/26:1(17Z)); Ganglioside GT3 (d18:1/12:0); Ganglioside GT3 (d18:1/14:0); Ganglioside GT3 (d18:1/16:0); Ganglioside GT3 (d18:1/18:0); Ganglioside GT3 (d18:1/18:1(11Z)); Ganglioside GT3 (d18:1/18:1(9Z)); Ganglioside GT3 (d18:1/20:0); Ganglioside GT3 (d18:1/22:0); Ganglioside GT3 (d18:1/22:1(13Z)); Ganglioside GT3 (d18:1/23:0); Ganglioside GT3 (d18:1/24:0); Ganglioside GT3 (d18:1/24:1(15Z)); Ganglioside GT3 (d18:1/25:0); Ganglioside GT3 (d18:1/26:0); Ganglioside GT3 (d18:1/26:1(17Z)); Ganglioside GD3 (d18:1/12:0); Ganglioside GD3 (d18:1/9Z-18:1); Ganglioside GD3 (d18:1/16:0); Ganglioside GD3 (d18:1/18:0); Ganglioside GD3 (d18:1/20:0); Ganglioside GD3 (d18:1/22:0); Ganglioside GD3 (d18:1/24:1(15Z)); Ganglioside GD3 (d18:1/26:1(17Z)); Ganglioside GD3 (d18:1/26:0); Ganglioside GD3 (d18:1/24:0); Ganglioside GD3 (d18:1/25:0); Ganglioside GD2 (d18:1/12:0); Ganglioside GD2 (d18:1/9Z-18:1); Ganglioside GD2 (d18:1/16:0); Ganglioside GD2 (d18:1/18:0); Ganglioside GD2 (d18:1/20:0); Ganglioside GD2 (d18:1/22:0); Ganglioside GD2 (d18:1/24:1(15Z)); Ganglioside GD2 (d18:1/26:1(15Z)); Ganglioside GD2 (d18:1/26:0); Ganglioside GD2 (d18:1/24:0); Ganglioside GD2 (d18:1/25:0); Ganglioside GD1a (d18:0/12:0); Ganglioside GD1a (d18:0/14:0); Ganglioside GD1a (d18:0/16:0); Ganglioside GD1a (d18:0/18:0); Ganglioside GD1a (d18:0/18:1(11Z)); Ganglioside GD1a (d18:0/18:1(9Z)); Ganglioside GD1a (d18:0/20:0); Ganglioside GD1a (d18:0/22:0); Ganglioside GD1a (d18:0/22:1(13Z)); Ganglioside GD1a (d18:0/23:0); Ganglioside GD1a (d18:0/24:0); Ganglioside GD1a (d18:0/24:1(15Z)); Ganglioside GD1a (d18:0/25:0); Ganglioside GD1a (d18:0/26:0); Ganglioside GD1a (d18:0/26:1(17Z)); Ganglioside GD1a (d18:1/12:0); Ganglioside GD1a (d18:1/14:0); Ganglioside GD1a (d18:1/16:0); Ganglioside GD1a (d18:1/18:0); Ganglioside GD1a (d18:1/18:1(11Z)); Ganglioside GD1a (d18:1/18:1(9Z)); Ganglioside GD1a (d18:1/20:0); Ganglioside GD1a (d18:1/22:0); Ganglioside GD1a (d18:1/22:1(13Z)); Ganglioside GD1a (d18:1/23:0); Ganglioside GD1a (d18:1/24:0); Ganglioside GD1a (d18:1/24:1(15Z)); Ganglioside GD1a (d18:1/25:0); Ganglioside GD1a (d18:1/26:0); Ganglioside GD1a (d18:1/26:1(17Z)); Ganglioside GD1b (d18:0/12:0); Ganglioside GD1b (d18:0/14:0); Ganglioside GD1b (d18:0/16:0); Ganglioside GD1b (d18:0/18:0); Ganglioside GD1b (d18:0/18:1(11Z)); Ganglioside GD1b (d18:0/18:1(9Z)); Ganglioside GD1b (d18:0/20:0); Ganglioside GD1b (d18:0/22:0); Ganglioside GD1b (d18:0/22:1(13Z)); Ganglioside GD1b (d18:0/23:0); Ganglioside GD1b (d18:0/24:0); Ganglioside GD1b (d18:0/24:1(15Z)); Ganglioside GD1b (d18:0/25:0); Ganglioside GD1b (d18:0/26:0); Ganglioside GD1b (d18:0/26:1(17Z)); Ganglioside GD1b (d18:1/12:0); Ganglioside GD1b (d18:1/14:0); Ganglioside GD1b (d18:1/16:0); Ganglioside GD1b (d18:1/18:0); Ganglioside GD1b (d18:1/18:1(11Z)); Ganglioside GD1b (d18:1/18:1(9Z)); Ganglioside GD1b (d18:1/20:0); Ganglioside GD1b (d18:1/22:0); Ganglioside GD1b (d18:1/22:1(13Z)); Ganglioside GD1b (d18:1/23:0); Ganglioside GD1b (d18:1/24:0); Ganglioside GD1b (d18:1/24:1(15Z)); Ganglioside GD1b (d18:1/25:0); Ganglioside GD1b (d18:1/26:0); Ganglioside GD1b (d18:1/26:1(17Z)); Ganglioside GD2 (d18:0/12:0); Ganglioside GD2 (d18:0/14:0); Ganglioside GD2 (d18:0/16:0); Ganglioside GD2 (d18:0/18:0); Ganglioside GD2 (d18:0/18:1(11Z)); Ganglioside GD2 (d18:0/18:1(9Z)); Ganglioside GD2 (d18:0/20:0); Ganglioside GD2 (d18:0/22:0); Ganglioside GD2 (d18:0/22:1(13Z)); Ganglioside GD2 (d18:0/23:0); Ganglioside GD2 (d18:0/24:0); Ganglioside GD2 (d18:0/24:1(15Z)); Ganglioside GD2 (d18:0/25:0); Ganglioside GD2 (d18:0/26:0); Ganglioside GD2 (d18:0/26:1(17Z)); Ganglioside GD2 (d18:1/14:0); Ganglioside GD2 (d18:1/18:1(11Z)); Ganglioside GD2 (d18:1/22:1(13Z)); Ganglioside GD2 (d18:1/23:0); Ganglioside GD3 (d18:0/12:0); Ganglioside GD3 (d18:0/14:0); Ganglioside GD3 (d18:0/16:0); Ganglioside GD3 (d18:0/18:0); Ganglioside GD3 (d18:0/18:1(11Z)); Ganglioside GD3 (d18:0/18:1(9Z)); Ganglioside GD3 (d18:0/20:0); Ganglioside GD3 (d18:0/22:0); Ganglioside GD3 (d18:0/22:1(13Z)); Ganglioside GD3 (d18:0/23:0); Ganglioside GD3 (d18:0/24:0); Ganglioside GD3 (d18:0/24:1(15Z)); Ganglioside GD3 (d18:0/25:0); Ganglioside GD3 (d18:0/26:0); Ganglioside GD3 (d18:0/26:1(17Z)); Ganglioside GD3 (d18:1/14:0); Ganglioside GD3 (d18:1/18:1(11Z)); Ganglioside GD3 (d18:1/22:1(13Z)); Ganglioside GD3 (d18:1/23:0); Ganglioside GQ1c (d18:0/12:0); Ganglioside GQ1c (d18:0/14:0); Ganglioside GQ1c (d18:0/16:0); Ganglioside GQ1c (d18:0/18:0); Ganglioside GQ1c (d18:0/18:1(11Z)); Ganglioside GQ1c (d18:0/18:1(9Z)); Ganglioside GQ1c (d18:0/20:0); Ganglioside GQ1c (d18:0/22:0); Ganglioside GQ1c (d18:0/22:1(13Z)); Ganglioside GQ1c (d18:0/23:0); Ganglioside GQ1c (d18:0/24:0); Ganglioside GQ1c (d18:0/24:1(15Z)); Ganglioside GQ1c (d18:0/25:0); Ganglioside GQ1c (d18:0/26:0); Ganglioside GQ1c (d18:0/26:1(17Z)); Ganglioside GQ1c (d18:1/12:0); Ganglioside GQ1c (d18:1/14:0); Ganglioside GQ1c (d18:1/16:0); Ganglioside GQ1c (d18:1/18:0); Ganglioside GQ1c (d18:1/18:1(11Z)); Ganglioside GQ1c (d18:1/18:1(9Z)); Ganglioside GQ1c (d18:1/20:0); Ganglioside GQ1c (d18:1/22:0); Ganglioside GQ1c (d18:1/22:1(13Z)); Ganglioside GQ1c (d18:1/23:0); Ganglioside GQ1c (d18:1/24:0); Ganglioside GQ1c (d18:1/24:1(15Z)); Ganglioside GQ1c (d18:1/25:0); Ganglioside GQ1c (d18:1/26:0); Ganglioside GQ1c (d18:1/26:1(17Z)); SM(d18:1/26:1(17Z)); SM(d18:0/14:1(9Z)(OH)); SM(d18:0/16:1(9Z)(OH)); SM(d18:0/16:1(9Z)); SM(d18:0/20:2(11Z,14Z)); SM(d18:0/22:1(13Z)(OH)); SM(d18:0/22:2(13Z,16Z)(OH)); SM(d18:0/22:3(10Z,13Z,16Z)); SM(d18:0/24:1(15Z)(OH))

Gene Ontology:
Component: cell part; membrane
Process: antigen processing and presentation; immune system process; immune response

References:
PMID 19349973, PMID 15489334, PMID 16710414, PMID 3097645, PMID 2701945, PMID 2447586, PMID 10899914, PMID 10981968, PMID 14716313, PMID 12118248, PMID 14764708, PMID 16874306

Protein: T-cell surface glycoprotein CD1b (gene CD1B, UniProt P29016, HMDBP11448, locus 1q22-q23); also called CD1b antigen